SSR180575
Homo sapiens, Comparative Toxicogenomics Database, MeSH C456740

SSR180575 binds to protein:
- TSPO (PMID 12023539)
